Pathway figure: Proposed Biosynthetic Pathway of the Allelochemical Sorgoleone.Dihydrosorgoleone, the hydroquinone produced in vivo, is thought to undergo autooxidation once secreted into the rhizosphere to yield sorgoleone, a more stable benzoquinone
Paper: Alkylresorcinol Synthases Expressed in Sorghum bicolor Root Hairs Play an Essential Role in the Biosynthesis of the Allelopathic Benzoquinone Sorgoleone. Daniel Cook, et al. Plant Cell. 2010 Mar;22(3):867-887. PMC2861460, F1

Caption: Proposed Biosynthetic Pathway of the Allelochemical Sorgoleone.Dihydrosorgoleone, the hydroquinone produced in vivo, is thought to undergo autooxidation once secreted into the rhizosphere to yield sorgoleone, a more stable benzoquinone. The involvement of one or more cytochrome P450s in the formation of dihydrosorgoleone from 5-pentadecatrienyl resorcinol-3-methyl ether is at present speculative, as indicated by a question mark. DES, fatty acid desaturase; OMT, O-methyltransferase; P450, cytochrome P450.
